A mathematical model

Component x_010
  d(x_010)/dtime = V3 - V2
Component Ca_i
  d(Ca_i)/dtime = J1 - J2
  J1 = c1 * (v1 * P_open + v2) * (Ca_ER - Ca_i)
  J2 = v3 * Ca_i^2 / (Ca_i^2 + k3^2)
Component x_001
  d(x_001)/dtime = V1 - V4
Component x_000
  d(x_000)/dtime = -V1 - V3
Component x_011
  x_011 = 1 - (x_000 + x_001 + x_010)
Component receptor_dissociation_constants
  d1 = K_d1 - IP3_cold
  d2 = b2 / a2
  d3 = (K_d2 - IP3_cold) * (1 + d2) - d1 * d2
  d4 = d1 * d2 / d3
  d5 = b5 / a5
Component IP3
  d(IP3)/dtime = v4 * (Ca_i + (1 - alpha) * k4) / (Ca_i + k4) - Ir * IP3
Component fluxes
  V1 = a4 * (Ca_i * x_000 - d4 * x_001)
  V2 = a4 * (Ca_i * x_010 - d4 * x_011)
  V3 = a5 * (Ca_i * x_000 - d5 * x_010)
  V4 = a5 * (Ca_i * x_001 - d5 * x_011)
Component probability_of_an_open_IP3_receptor_channel
  P_open = (Ca_i * IP3 * d2 / ((Ca_i * IP3 + IP3 * d2 + d1 * d2 + Ca_i * d3) * (Ca_i + d5)))^3
Component Ca_ER
  Ca_ER = (c0 - Ca_i) / c1
Component constants
  b1 = d1 * a1
  b3 = d3 * a3
  b4 = d4 * a4

This is IP3-Mediated Ca2+ Release (CellML model, repository Biosimulant/models).

Publication: PMID 1329108

Ca 2+ is a ubiquitous intracellular secondary messenger, and evidence from several different cell types suggests that an important mode of signalling is through oscillations rather than the maintenance of a steady state level. The oscillatory behaviour of inositol 1,4,5-triphosphate (IP3)-mediated Ca 2+ release has been modelled by Gary W. De Young and Joel Keizer. Their 1992 paper is referenced fully below.
A single-pool inositol 1,4,5-triphosphate-receptor-based model for agonist-stimulated oscillations in Ca 2+ concentration , Gary W. De Young and Joel Keizer, 1992, Proc. Natl. Acad. Sci. USA , 89, 9895-9899. (A PDF of the article is available to subscribers on the PNAS website.) PubMed ID: 1329108
Several mechanisms have been proposed to explain oscillations of intracellular Ca 2+ concentration in cells. In this study, De Young and Keizer investigate the idea that a biphasic response of the IP3 receptor/channel to cytosolic Ca 2+ may alone be sufficient to induce Ca 2+ oscillations.
They constructed a simplified model of the IP3 receptor/channel by assuming that three equivalent and independent subunits are involved in Ca 2+ conduction. Each subunit has three binding sites: one for IP3, one for Ca 2+ activation, and one for Ca 2+ inactivation. Thus each subunit may exist in eight states with transitions governed by second-order (association) and first-order (dissociation) rate constants (see below). All three subunits must be in the state S 110 (one IP3 and one activating Ca 2+ bound) for the channel to be open and conducting.
The raw CellML description of the IP3-mediated Ca 2+ release model can be downloaded in various formats as described in .